Reaction: H2O + Succinyl-RRYIKASEPP-NH2 <-> Succinyl-RRYIKA + SEPP-NH2 (SABIO-RK)

Human herpesvirus 6: Serine endopeptidases (EC 3.4.21).
  Succinyl-RRYIKASEPP-NH2 + H2O => SEPP-NH2 + Succinyl-RRYIKA; recombinant; pH 8.5, 21 °C; kcat/Km(Succinyl-RRYIKASEPP-NH2) 1683 M^-1 s^-1, kcat 0.95 s^-1, Km(Succinyl-RRYIKASEPP-NH2) 0.0006 M